Ligand: Tph1+Slc18a1
Organism: Mus musculus

Receptors in cell-cell communication lists:
Htr1a (5-hydroxytryptamine receptor 1A): listed by CellChatDB v2; 5-HT signalling; non-protein signaling; PMID 23328530
Htr1b (5-hydroxytryptamine receptor 1B): listed by CellChatDB v2; 5-HT signalling; non-protein signaling; PMID 23328530
Htr1d (5-hydroxytryptamine receptor 1D): listed by CellChatDB v2; 5-HT signalling; non-protein signaling; PMID 23328530
Htr1e: listed by CellChatDB v2; 5-HT signalling; non-protein signaling; PMID 23328530
Htr1f (5-hydroxytryptamine receptor 1F): listed by CellChatDB v2; 5-HT signalling; non-protein signaling; PMID 23328530
Htr2a (5-hydroxytryptamine receptor 2A): listed by CellChatDB v2; 5-HT signalling; non-protein signaling; PMID 23328530
Htr2b (5-hydroxytryptamine receptor 2B): listed by CellChatDB v2; 5-HT signalling; non-protein signaling; PMID 23328530
Htr2c (5-hydroxytryptamine receptor 2C): listed by CellChatDB v2; 5-HT signalling; non-protein signaling; PMID 23328530
Htr3a+Htr3b: listed by CellChatDB v2; 5-HT signalling; non-protein signaling; PMID 23328530
Htr4 (5-hydroxytryptamine receptor 4): listed by CellChatDB v2; 5-HT signalling; non-protein signaling; PMID 23328530
Htr5a (5-hydroxytryptamine receptor 5A): listed by CellChatDB v2; 5-HT signalling; non-protein signaling; PMID 23328530
Htr6 (5-hydroxytryptamine receptor 6): listed by CellChatDB v2; 5-HT signalling; non-protein signaling; PMID 23328530
Htr7 (5-hydroxytryptamine receptor 7): listed by CellChatDB v2; 5-HT signalling; non-protein signaling; PMID 23328530